Relations of Homo sapiens FMR1 in Comparative Toxicogenomics Database, through Pathway Commons
This database curates links between chemicals and genes. Its gene-to-gene pairs are inferred by rule, often only because both genes are linked to the same chemical, so the cited papers may not show a direct effect.

FMR1 catalyses a step that precedes the step catalysed by CBLIF [PMID 11750760, 27385396]; SOD2 [PMID 15964507, 16619034, 17895890, 18930813, 19265433, 21355852 and 2 more]; SORD [PMID 27385396, 32367058].
FMR1 changes the state of CAPRIN1 [PMID 27385396, 33939924]; CCL2 [PMID 19158351, 27385396]; EIF4E [PMID 9545260, 27385396]; EIF4EBP1 [PMID 9545260, 27385396]; SERPINE1 [PMID 11681624, 27385396]; SNRNP200 [PMID 27385396, 33939924]; TGFB1 [PMID 19268487, 27385396].
FMR1 controls consumption of diquat [PMID 27385396]; paraquat [PMID 27385396].
FMR1 controls production of D-glucitol [PMID 27385396]; aminomalonic acid [PMID 27385396]; hexuronic acid [PMID 27385396]; hydroxyl [PMID 27385396]; superoxide [PMID 27385396]; threitol [PMID 27385396]; threonic acid [PMID 27385396].
FMR1 has its state changed by AQP7 [PMID 11972053, 32406909]; AQP9 [PMID 11972053, 19341753, 32406909]; AS3MT [PMID 28537708, 32406909]; CTSL [PMID 23968587, 32406909]; GSTO1 [PMID 16930657, 32406909]; PNP [PMID 12928150, 19248796, 32406909]; SLCO1B1 [PMID 16479312, 32406909].
FMR1 is affected by 2,2',4,4'-Tetrabromodiphenyl ether [PMID 31675489]; 2,3,7,8-tetrachlorodibenzodioxine [PMID 19684285, 26232522]; 2,4,6-tribromophenol [PMID 31675489]; 2,4-dibromophenyl 2,4,6-tribromophenyl ether [PMID 31675489]; 3,3',5,5'-tetrabromobisphenol A [PMID 31675489]; FR900359 [PMID 37730182]; L-ascorbic acid [PMID 27385396]; N-acetyl-L-cysteine [PMID 27385396]; Resveratrol [PMID 23557933]; Trolox [PMID 27385396]; aflatoxin B1 [PMID 27153756]; all-trans-retinoic acid [PMID 28689802, 33167477]; aristolochic acid A [PMID 33212167]; arsenite(3-) [PMID 16510718, 32406909]; bisphenol A [PMID 31675489]; bortezomib [PMID 17659339]; carbonyl cyanide p-trifluoromethoxyphenylhydrazone [PMID 27385396]; copper(II) sulfate [PMID 19549813]; cycloheximide [PMID 19684285]; cyclosporin A [PMID 25562108]; decabromodiphenyl ether [PMID 31675489]; dimethyl sulfoxide [PMID 27385396]; ebselen [PMID 27385396]; ethanol [PMID 27385396]; ethylbenzene [PMID 33438815].
FMR1 is affected by folic acid [PMID 21867686]; ivermectin [PMID 32959892]; nickel sulfate [PMID 22714537]; perfluorooctane-1-sulfonic acid [PMID 27153767]; potassium chromate [PMID 22714537]; quercetin [PMID 21632981]; ribonucleotide; sodium arsenite [PMID 33939924]; tetrahydropalmatine [PMID 20109541]; toluene [PMID 33438815]; trichostatin A [PMID 24935251]; urethane [PMID 28818685]; xylene [PMID 33438815].
FMR1 is in a complex with CAPRIN1; G3BP1.